MNXR199128: N-(1-deoxy-D-fructos-1-yl)amine:oxygen 2-oxidoreductase (glucosone-forming)

Reaction: N-(1-Deoxy-D-fructos-1-yl)amine + O2 + H2O = D-glucosone + H2O2 + Amine
Not balanced or not checked.
Compounds:
- N-(1-Deoxy-D-fructos-1-yl)amine (MNXM1562533; keggC:C22523), C7H14NO5*, charge 0, SMILES [*]CNCC(=O)[C@@H](O)[C@H](O)[C@H](O)CO
- O2 (MNXM735438; chebi:15379), O2, charge 0, SMILES O=O
- H2O (WATER; mnx:WATER), H2O, charge 0, SMILES [H]O[H]
- D-glucosone (MNXM7244; chebi:52417), C6H10O6, charge 0, SMILES O=CC(=O)[C@@H](O)[C@H](O)[C@H](O)CO
- H2O2 (MNXM732620; chebi:16240), H2O2, charge 0, SMILES [H]OO[H]
- Amine (MNXM735856; keggC:C00706), H5N*, charge 0, SMILES [H]N([H])[*]([H])([H])[H]
EC numbers: 1.5.3.25 (fructosyl amine oxidase (glucosone-forming))

The same reaction in each source database:
- KEGG R13026 (N-(1-deoxy-D-fructos-1-yl)amine:oxygen 2-oxidoreductase (glucosone-forming)): N-(1-Deoxy-D-fructos-1-yl)amine + Oxygen + H2O <=> D-Glucosone + Amine + Hydrogen peroxide
